Glycolysis in Coccidioides posadasii (strain C735) (Valley fever fungus)

Class: Carbohydrate degradation

Sub-pathway: pyruvate from D-glyceraldehyde 3-phosphate
Step 1 of 5: Glyceraldehyde-3-phosphate dehydrogenase, gene GPD, UniProt Q8J1H3, EC 1.2.1.12
  D-glyceraldehyde 3-phosphate + phosphate + NAD(+) = (2R)-3-phospho-glyceroyl phosphate + NADH + H(+) [RHEA:10300]
  Location: Cytoplasm
